Sptbn4 mouse PMID:20962009
GO-CAM causal activity model. Organism: Mus musculus.

Activities:
1. activity of Sptbn4 [PMID 20962009]
   occurs in: diaphragm [PMID 20962009]
   is causally upstream of or within neuromuscular junction development [PMID 20962009]
2. activity of Sptbn4 [PMID 20962009]
   occurs in: juxtaparanode region of axon [PMID 20962009]
   is causally upstream of or within protein-containing complex assembly [PMID 20962009]
3. activity of Sptbn4 [PMID 20962009]
   occurs in: node [PMID 20962009]
   is causally upstream of or within protein-containing complex assembly [PMID 20962009]
4. activity of Sptbn4 [PMID 20962009]
   occurs in: node [PMID 20962009]
   is causally upstream of or within protein localization to plasma membrane [PMID 20962009]
5. activity of Sptbn4 [PMID 20962009]
   is causally upstream of or within neuromuscular process [PMID 20962009]
6. activity of Sptbn4 [PMID 20962009]
   is causally upstream of or within transmission of nerve impulse [PMID 20962009]

Gene products: Sptbn4